Covalent binding, protein, leading to increase, allergic respiratory hypersensitivity response
Organism: Homo sapiens. WikiPathways WP5656.
Classified as: respiratory system disease pathway; T cell; memory T cell

Molecular Adverse Outcome Pathway for AOP 39, "Covalent Binding, Protein, leading to Increase, Allergic Respiratory Hypersensitivity Response". Key Event nodes and the relationships between them are from AOP-Wiki RDF 97191db (2026-08-01); the green pathway nodes are the molecular pathways mapped to each Key Event and approved in the molAOP Builder (snapshot 2026-08-13).

How the pathway is wired (the order is not curated; it follows the arrows of the diagram):
1. KE396: Covalent Binding, Protein -> KE1496: Increased, secretion of proinflammatory mediators
2. KE396: Covalent Binding, Protein -> KE398: Activation, Dendritic Cells
3. KE396: Covalent Binding, Protein -> KE313: Increase, Allergic Respiratory Hypersensitivity Response
4. KE1496: Increased, secretion of proinflammatory mediators is linked to [Overview of proinflammatory and profibrotic mediators]
5. KE1496: Increased, secretion of proinflammatory mediators -> KE398: Activation, Dendritic Cells
6. KE398: Activation, Dendritic Cells is linked to [mRNA vaccine activation of dendritic cell and induction of IFN-1]
7. KE398: Activation, Dendritic Cells -> KE272: Activation/Proliferation, T-cells
8. KE272: Activation/Proliferation, T-cells is linked to [T-cell receptor signaling]
9. KE272: Activation/Proliferation, T-cells -> KE313: Increase, Allergic Respiratory Hypersensitivity Response

Linked pathways: Overview of proinflammatory and profibrotic mediators; T-cell receptor signaling; mRNA vaccine activation of dendritic cell and induction of IFN-1
Notes on components:
- [Overview of proinflammatory and profibrotic mediators]: molAOP Builder mapping: high confidence, other connection; assessment relationship=bidirectional, basis=known, specificity=includes, coverage=keysteps; approved 2026-08-11T12:15:52.003925
- [T-cell receptor signaling]: molAOP Builder mapping: high confidence, causative connection; assessment relationship=causative, basis=known, specificity=specific, coverage=keysteps; approved 2026-08-10T12:05:03.378804
- [mRNA vaccine activation of dendritic cell and induction of IFN-1]: molAOP Builder mapping: medium confidence, responsive connection; assessment relationship=responsive, basis=possible, specificity=includes, coverage=keysteps; approved 2026-08-11T11:46:09.931706
References:
- Martens M et al. (2022) Providing Adverse Outcome Pathways from the AOP-Wiki in a Semantic Web Format to Increase Usability and Accessibility of the Content Appl In Vitro Toxicol. PMID 35388368
- Martens M et al. (2018) Introducing WikiPathways as a Data-Source to Support Adverse Outcome Pathways for Regulatory Risk Assessment of Chemicals and Nanomaterials Front Genet. PMID 30622555